Pathway figure: Dual role of Nrf2 in cancer.Notes: As long as it is kept under homeostatic control, Nrf2 activation protects cellular components like DNA from damaging insults arising from acute/temporary oxidative and xenobiotic stress
Paper: Cytoprotection “gone astray”: Nrf2 and its role in cancer. Claudia Geismann, et al. Onco Targets Ther. 2014;7:1497-1518. PMC4155833, F3
Automatic matches of the figure's words to Homo sapiens gene names (unchecked): SFN, KRAS, KEAP1

Caption: The dual role of Nrf2 in cancer.Notes: As long as it is kept under homeostatic control, Nrf2 activation protects cellular components like DNA from damaging insults arising from acute/temporary oxidative and xenobiotic stress. In this way, Nrf2 prevents tumor development. When deregulated by 1) epigenetic and genetic alterations affecting the Keap1–Nrf2 pathway, 2) persistent stress conditions, and/or 3) oncogenic pathways, Nrf2 activation facilitates the growth and survival of transformed cells, thus promoting tumorigenesis.Abbreviations: ROS, reactive oxygen species; DNA, deoxyribonucleic acid; tBHQ, tert-butylhydroquinone; SFN, sulforaphane.
